An enzyme

Reactions in KEGG
  2-cis,6-trans-Farnesyl diphosphate <=> (+)-2-epi-Prezizaene + Diphosphate (R13310)

The enzyme described above: (+)-2-epi-prezizaene synthase
EC 4.2.3.226
Also called: EAS3 (gene name); EAS4 (gene name)

Orthologs
  5-epiaristolochene/(+)-2-epi-prezizaene/(-)-alpha-cedrene synthase (EAS, K15804)
